RARS1 (arginyl-tRNA synthetase)
Signalling relations curated in SPIKE. Organism: Homo sapiens.

- Upstream: MYC activates (+) RARS1 by transcription regulation. MYC putative target genes [Zeller 2006, PMID 17093053]
- Interacts with: NFKB2 (Y2H) [PMID 14743216, 17145710]; RNPS1 (Y2H) [PMID 17145710, 17353931]; TNFRSF1A (Y2H) [PMID 14743216, 17145710]; IKBKE (Y2H) [PMID 17145710]; TANK (Y2H) [PMID 14743216, 17145710]; IKBKG (Y2H) [PMID 14743216, 17145710]; HLA-B (Y2H) [PMID 17145710]; NFKBIE (Y2H) [PMID 17145710]; MAP3K14 (Y2H) [PMID 14743216, 17145710]